Kinetic measurements of one enzymatic reaction
Archaeoglobus fulgidus: NAD(P)H dehydrogenase (quinone) (EC 1.6.5.2), AF_0343 (O29904). Source: WrbA from Escherichia coli and Archaeoglobus fulgidus is an NAD(P)H:quinone oxidoreductase (PMID 16672604).
  - forward direction; cofactor Riboflavin-5-phosphate; rate law Michaelis-Menten; recombinant; pH 7.2, 37 °C; Km(NADH) 1.9e-05 ± 1.7e-06 M, kcat 120 ± 2.9 s^-1, concentration(Hexacyanoferrate(III)) 0.0002 M, kcat/Km(NADH) 6.3e+06 ± 5.9e+05 M^-1 s^-1
Beta vulgaris: ferric-chelate reductase (NADH) (EC 1.16.1.7). Source: The pH Requirement for in Vivo Activity of the Iron-Deficiency-Induced Turbo Ferric Chelate Reductase (A Comparison of the Iron-Deficiency-Induced Iron Reductase Activities of Intact Plants and Isolated Plasma Membrane Fractions in Sugar Beet) (PMID 12226175).
  - forward direction; rate law Michaelis-Menten; pH 6.5; concentration(Hexacyanoferrate(III)) 0 to 0.002 M, Km(Hexacyanoferrate(III)) 0.000218 ± 1.2e-05 M, Vmax 3.833e-09 ± 2.833e-10 mol s^-1 g^-1
  - forward direction; rate law Michaelis-Menten; pH 6.5; Km(Hexacyanoferrate(III)) 0.00022 ± 2.3e-05 M, concentration(Hexacyanoferrate(III)) 0 to 0.002 M, Vmax 7.667e-09 ± 1.667e-10 mol s^-1 g^-1
  - forward direction; rate law Michaelis-Menten; pH 6.5; concentration(Hexacyanoferrate(III)) 0 to 0.002 M, Km(Hexacyanoferrate(III)) 1e-06 M, Vmax 3.333e-11 mol s^-1 g^-1
  - forward direction; rate law Michaelis-Menten; pH 6; Km(Hexacyanoferrate(III)) 0.000221 ± 1.8e-05 M, concentration(Hexacyanoferrate(III)) 0 to 0.002 M, Vmax 3.817e-09 ± 2.5e-10 mol s^-1 g^-1
  - forward direction; rate law Michaelis-Menten; pH 6; Vmax 7.467e-09 ± 4.5e-10 mol s^-1 g^-1, concentration(Hexacyanoferrate(III)) 0 to 0.002 M, Km(Hexacyanoferrate(III)) 0.000226 ± 1.6e-05 M
  - forward direction; rate law Michaelis-Menten; pH 6; Km(Hexacyanoferrate(III)) 1e-06 M, concentration(Hexacyanoferrate(III)) 0 to 0.002 M, Vmax 3.167e-11 mol s^-1 g^-1
Beta vulgaris: NADH:ubiquinone reductase (non-electrogenic) (EC 1.6.5.9). Source: Partial Purification and Characterization of Complex I, NADH:Ubiquinone Reductase, from the Inner Membrane of Beetroot Mitochondria (PMID 16668682).
  - forward direction; tissue root; pH 7, 25 °C; Vmax 0.000175 mol s^-1 g^-1, Km(NADH) 5.5e-05 M, concentration(NADH) 0 to 0.0002 M, concentration(Hexacyanoferrate(III)) 0.0009 M
Enterococcus faecalis: NADH peroxidase (EC 1.11.1.1), npr (P37062). Source: The Streptococcus faecalis oxidases for reduced diphosphopyridine nucleotide. III. Isolation and properties of a flavin peroxidase for reduced diphosphopyridine nucleotide (PMID 13416259).
  - forward direction; rate law Michaelis-Menten; recombinant; pH 5.65, 26 °C; Km(NADH) 6.1e-06 M, kcat 49.33 s^-1, concentration(NADH) 0 to 6e-05 M
  - forward direction; rate law Michaelis-Menten; recombinant; pH 5.65, 26 °C; kcat 49.33 s^-1, Km(Hexacyanoferrate(III)) 0.00611 M, concentration(Hexacyanoferrate(III)) 0 to 0.001 M
Enterococcus faecalis: NADH peroxidase (EC 1.11.1.1), npr (P37062). Source: Quinone reductase reaction catalyzed by Streptococcus faecalis NADH peroxidase (PMID 7756294).
  - forward direction; rate law Michaelis-Menten; pH 7.5, 25 °C; Km(Hexacyanoferrate(III)) 0.000114 ± 3e-05 M, kcat/Km(Hexacyanoferrate(III)) 3200 ± 400 M^-1 s^-1, kcat 3.6 ± 0.6 s^-1
Escherichia coli: NAD(P)H dehydrogenase (quinone) (EC 1.6.5.2), wrbA (P0A8G6). Source: WrbA from Escherichia coli and Archaeoglobus fulgidus is an NAD(P)H:quinone oxidoreductase (PMID 16672604).
  - forward direction; cofactor Riboflavin-5-phosphate; rate law Michaelis-Menten; recombinant; pH 7.2, 37 °C; kcat/Km(NADH) 6.4e+05 ± 2e+04 M^-1 s^-1, kcat 8.9 ± 0.064 s^-1, Km(NADH) 1.4e-05 ± 4.3e-07 M, concentration(Hexacyanoferrate(III)) 0.0002 M
Homo sapiens: With NAD(+) or NADP(+) as acceptor (EC 1.1.1), AIFM1 (O95831). Source: Cowchock syndrome is associated with a mutation in apoptosis-inducing factor (PMID 23217327).
  - forward direction; pH 7.4, 25 °C; Km(NADH) 0.00061 ± 0.0001 M, kcat/Km(NADH) 8583 M^-1 s^-1, Km(Hexacyanoferrate(III)) 2.8e-05 ± 5e-06 M, kcat 5.233 ± 0.4167 s^-1
  - forward direction
Homo sapiens: NADH dehydrogenase (EC 1.6.99.3). Source: Purification and Properties of Human Erythrocyte Membrane NADH- Cytochrome b5 Reductase (PMID 7294831).
  - forward direction; tissue erythrocyte; pH 7.2, 25 °C; Km(Hexacyanoferrate(III)) 5e-06 M, concentration(NADH) 0.0001 M, Vmax 13.78 mol s^-1 g^-1, Km(NADH) 6.4e-06 M, concentration(Hexacyanoferrate(III)) 0.0001 M
Mus musculus: With NAD(+) or NADP(+) as acceptor (EC 1.1.1), Aifm1 (Q9Z0X1). Source: Redox-dependent changes in molecular properties of mitochondrial apoptosis-inducing factor (PMID 18167347).
  - forward direction; kcat 1.85 ± 0.1667 s^-1, kcat/Km(NADH) 4633 M^-1 s^-1, Km(NADH) 0.0004 ± 0.0001 M, Km(Ferricyanide) 0.00013 ± 1e-05 M
Mycobacterium tuberculosis: ferredoxin---NADP+ reductase (EC 1.18.1.2), fprA (P9WIQ3). Source: Kinetic, spectroscopic and thermodynamic characterization of the Mycobacterium tuberculosis adrenodoxin reductase homologue FprA (PMID 12614197).
  - forward direction; rate law Michaelis-Menten; 30 °C; concentration(Hexacyanoferrate(III)) 0.001 M, concentration(NADH) 0 to 0.001 M, concentration(unknown compound) 5e-08 to 1e-06 M, Km(NADH) 5.06e-05 ± 3.1e-06 M
Plasmodium falciparum: ferredoxin---NADP+ reductase (EC 1.18.1.2).
  - forward direction; rate law Ping Pong Bi Bi; recombinant; pH 8.2, 25 °C; Ki(Hexacyanoferrate(III)) 0.000185 ± 2.2e-05 M, kcat 96 ± 4 s^-1, kcat/Km(NADH) 1e+05 ± 1e+04 M^-1 s^-1, Km(NADH) 0.00072 ± 9e-05 M
Plasmodium falciparum: ferredoxin---NADP+ reductase (EC 1.18.1.2), FNR (C6KT68). Source: Plasmodium falciparum ferredoxin-NADP+ reductase His286 plays a dual role in NADP(H) binding and catalysis (PMID 19736991).
  - forward direction
  values for mutant K249A, pH 8.2, 25.0 °C: kcat/Km(NADH) 1.3e+05 M^-1 s^-1
Rattus norvegicus: nitric-oxide synthase (EC 1.14.13.39), Nos1 (P29476). Source: Thermodynamic and kinetic analysis of the isolated FAD domain of rat neuronal nitric oxide synthase altered in the region of the FAD shielding residue Phe1395 (PMID 15182370).
  - forward direction; tissue neuron; recombinant; pH 7.4, 25 °C; kcat 44.1 ± 2.7 s^-1, concentration(Hexacyanoferrate(III)) 0.002 M, kcat/Km(NADH) 7500 M^-1 s^-1, concentration(NADH) 0 to 0.0005 M, Km(NADH) 0.00589 ± 0.00027 M
  - forward direction; tissue neuron; concentration(NADH) 0 to 0.0005 M, kcat/Km(NADH) 6.72e+04 M^-1 s^-1, Km(NADH) 0.00183 ± 0.00016 M, concentration(Ferricyanide) 0.002 M, kcat 114.8 ± 2.6 s^-1
Rattus norvegicus: cytochrome-b5 reductase (EC 1.6.2.2), Cyb5r4 (Q68EJ0). Source: Heterologous expression of an endogenous rat cytochrome b(5)/cytochrome b(5) reductase fusion protein: identification of histidines 62 and 85 as the heme axial ligands (PMID 11913972).
  - forward direction; tissue liver; rate law Michaelis-Menten; recombinant; pH 7, 25 °C; concentration(NADH) 0 to 0.0001 M, Km(NADH) 1.48e-05 ± 3e-06 M, Vmax 5 mol s^-1 mol^-1, kcat 21.7 ± 6.7 s^-1, concentration(Hexacyanoferrate(III)) 0.0002 M
Saccharomyces cerevisiae: Oxidoreductases (EC 1), CYC2 (P38909). Source: Cyc2p, a membrane-bound flavoprotein involved in the maturation of mitochondrial c-type cytochromes (PMID 16207709).
  - forward direction; cofactor FAD; recombinant; pH 7.5, 25 °C; Km(NADH) 0.03 M, Vmax 1.833 mol s^-1 mol^-1, Vmax/Km(NADH) 61.67 M^-1 s^-1, concentration(Hexacyanoferrate(III)) 0.4 M, concentration(unknown compound) 0.0025 M
Saccharomyces cerevisiae: NADH dehydrogenase (EC 1.6.99.3), NDE1 (P40215), NDE2 (Q07500). Source: Kinetic regulation of the mitochondrial glycerol-3-phosphate dehydrogenase by the external NADH dehydrogenase in Saccharomyces cerevisiae (PMID 12032156).
  - forward direction; rate law Michaelis-Menten; pH 6.8; Km(NADH) 0.000115 ± 5.4e-05 M, Vmax/Km(NADH) 0.175 ± 0.05667 l g^-1 s^-1, Vmax 2.005e-05 ± 4.383e-06 mol s^-1 g^-1, concentration(Hexacyanoferrate(III)) 0.0015 M
Saccharomyces cerevisiae: NADH dehydrogenase (EC 1.6.99.3), NDE2 (Q07500), NDE1 (P40215). Source: Kinetic regulation of the mitochondrial glycerol-3-phosphate dehydrogenase by the external NADH dehydrogenase in Saccharomyces cerevisiae (PMID 12032156).
  - forward direction; rate law Michaelis-Menten; pH 6.8; Vmax/Km(NADH) 0.07 ± 0.02667 l g^-1 s^-1, concentration(Hexacyanoferrate(III)) 0.0015 M, Km(NADH) 0.000272 ± 9.1e-05 M, Vmax 1.917e-05 ± 3.567e-06 mol s^-1 g^-1
Sus scrofa: cytochrome-b5 reductase (EC 1.6.2.2), CYB5R3 (P83686). Source: Systematic mutations of highly conserved His49 and carboxyl-terminal of recombinant porcine liver NADH-cytochrome b5 reductase solubilized domain (PMID 10082957).
  - forward direction; tissue liver; rate law Michaelis-Menten; pH 7, 25 °C; concentration(NADH) 0.0001 M, kcat 630 ± 60 s^-1, Km(Hexacyanoferrate(III)) 2.5e-06 ± 5e-07 M
  - forward direction; tissue liver; rate law Michaelis-Menten; recombinant; pH 7, 25 °C; kcat 810 ± 80 s^-1, Km(Hexacyanoferrate(III)) 2.8e-06 ± 6e-07 M, concentration(NADH) 0.0001 M
  - forward direction; tissue liver; Km(Ferricyanide) 2.8e-06 ± 6e-07 M, kcat 470 ± 50 s^-1, concentration(NADH) 0.0001 M
  - forward direction; tissue liver; Km(Ferricyanide) 2.6e-06 ± 5e-07 M, concentration(NADH) 0.0001 M, kcat 730 ± 70 s^-1
  - forward direction; tissue liver; kcat 490 ± 50 s^-1, Km(Ferricyanide) 6e-07 ± 1e-07 M, concentration(NADH) 0.0001 M
  - forward direction; tissue liver; Km(Ferricyanide) 2.2e-06 ± 4e-07 M, kcat 110 ± 10 s^-1, concentration(NADH) 0.0001 M
  - forward direction; tissue liver; Km(Ferricyanide) 5.2e-06 ± 1e-07 M, concentration(NADH) 0.0001 M, kcat 400 ± 40 s^-1
  - forward direction; tissue liver; Km(Ferricyanide) 5.2e-06 ± 1e-07 M, concentration(NADH) 0.0001 M, kcat 76 ± 8 s^-1
  - forward direction; tissue liver; rate law Michaelis-Menten; pH 7, 25 °C; Km(NADH) 1.6e-06 ± 3e-07 M, concentration(Hexacyanoferrate(III)) 0.0001 M, kcat 390 ± 40 s^-1
  - forward direction; tissue liver; rate law Michaelis-Menten; recombinant; pH 7, 25 °C; kcat 570 ± 60 s^-1, Km(NADH) 1.5e-06 ± 3e-07 M, concentration(Hexacyanoferrate(III)) 0.0001 M
  - forward direction; tissue liver; kcat 440 ± 40 s^-1, Km(NADH) 1.9e-06 ± 4e-07 M, concentration(Ferricyanide) 0.0001 M
  - forward direction; tissue liver; Km(NADH) 2.7e-06 ± 3e-07 M, kcat 750 ± 80 s^-1, concentration(Ferricyanide) 0.0001 M
  - forward direction; tissue liver; Km(NADH) 1e-05 ± 2e-06 M, concentration(Ferricyanide) 0.0001 M, kcat 710 ± 70 s^-1
  - forward direction; tissue liver; Km(NADH) 3e-07 ± 6e-08 M, concentration(Ferricyanide) 0.0001 M, kcat 77 ± 8 s^-1
  - forward direction; tissue liver; concentration(Ferricyanide) 0.0001 M, kcat 310 ± 30 s^-1, Km(NADH) 8.4e-07 ± 2e-07 M
  - forward direction; tissue liver; kcat 53 ± 5 s^-1, Km(NADH) 6.4e-07 ± 1e-07 M, concentration(Ferricyanide) 0.0001 M
Sus scrofa: cytochrome-b5 reductase (EC 1.6.2.2), CYB5R3 (P83686). Source: Effects of flavin-binding motif amino acid mutations in the NADH-cytochrome b5 reductase catalytic domain on protein stability and catalysis (PMID 11574067).
  - forward direction; tissue liver; rate law Michaelis-Menten; recombinant; pH 7, 25 °C; Kd(NAD+) 7.7e-05 ± 2.2e-05 M, kcat 1100 ± 84 s^-1, kcat/Km(NADH) 3.54e+08 ± 6.1e+07 M^-1 s^-1, concentration(Hexacyanoferrate(III)) 0.0001 M, Km(NADH) 3.1e-06 ± 3e-07 M
  - forward direction; tissue liver; Kd(NAD+) 8.6e-05 ± 2.3e-05 M, kcat/Km(NADH) 2.4e+08 ± 2.1e+07 M^-1 s^-1, concentration(Ferricyanide) 0.0001 M, kcat 1060 ± 19 s^-1, Km(NADH) 4.4e-06 ± 3e-07 M
  - forward direction; tissue liver; kcat/Km(NADH) 3.13e+08 ± 2.8e+07 M^-1 s^-1, kcat 909 ± 17 s^-1, Kd(NAD+) 8.6e-05 ± 2e-05 M, concentration(Ferricyanide) 0.0001 M, Km(NADH) 2.9e-06 ± 2e-07 M
  - forward direction; tissue liver; kcat 435 ± 8 s^-1, Kd(NAD+) 0.0011 ± 0.00028 M, concentration(Ferricyanide) 0.0001 M, kcat/Km(NADH) 1.67e+07 ± 1.6e+06 M^-1 s^-1, Km(NADH) 2.6e-05 ± 2e-06 M
  - forward direction; tissue liver; kcat/Km(NADH) 4.47e+08 ± 5.8e+07 M^-1 s^-1, Kd(NAD+) 5.7e-05 ± 1.2e-05 M, kcat 851 ± 20 s^-1, Km(NADH) 1.9e-06 ± 2e-07 M, concentration(Ferricyanide) 0.0001 M
  - forward direction; tissue liver; kcat/Km(NADH) 3.95e+07 ± 2.1e+06 M^-1 s^-1, Km(NADH) 9.4e-06 ± 4e-07 M, concentration(Ferricyanide) 0.0001 M, Kd(NAD+) 0.00052 ± 4.6e-05 M, kcat 375 ± 4 s^-1
  - forward direction; tissue liver; kcat 403 ± 27 s^-1, concentration(Ferricyanide) 0.0001 M, Km(NADH) 0.000104 ± 1.8e-05 M, kcat/Km(NADH) 3.9e+06 ± 9e+05 M^-1 s^-1
  - forward direction; tissue liver; kcat/Km(NADH) 1.96e+07 ± 1.2e+06 M^-1 s^-1, Km(NADH) 2.1e-05 ± 1e-06 M, concentration(Ferricyanide) 0.0001 M, kcat 412 ± 5 s^-1
  - forward direction; tissue liver; concentration(Ferricyanide) 0.0001 M, kcat/Km(NADH) 2.45e+08 ± 3.9e+07 M^-1 s^-1, Kd(NAD+) 0.00013 ± 3e-05 M, kcat 515 ± 8 s^-1, Km(NADH) 2.1e-06 ± 3e-07 M
  - forward direction; tissue liver; Kd(NAD+) 0.00031 ± 3.8e-05 M, kcat/Km(NADH) 4.29e+07 ± 4.8e+06 M^-1 s^-1, Km(NADH) 4.2e-06 ± 4e-07 M, concentration(Ferricyanide) 0.0001 M, kcat 180 ± 3 s^-1
  - forward direction; tissue liver; concentration(Ferricyanide) 0.0001 M, Km(NADH) 3e-06 ± 2e-07 M, kcat 501 ± 7 s^-1, Kd(NAD+) 8.1e-05 ± 2e-05 M, kcat/Km(NADH) 1.67e+08 ± 1.3e+07 M^-1 s^-1
Zea mays: ferredoxin---NADP+ reductase (EC 1.18.1.2), Q41736. Source: Biochemical and crystallographic characterization of ferredoxin-NADP(+) reductase from nonphotosynthetic tissues (PMID 11724563).
  - forward direction; tissue root; cofactor FAD; recombinant; pH 8.2; kcat 1 s^-1, Km(NADH) 0.0013 M

Reaction: NADH + 2 Hexacyanoferrate(III) <-> NAD+ + H+ + 2 Hexacyanoferrate(II) (SABIO-RK)